# AT2G41790, zinc-metallopeptidase PXM16 (Arabidopsis thaliana)

Lipid-related gene in the LIPID MAPS Proteome Database (LMP011458). Gene ID 818778. UniProt O22941.

Synonyms: T11A7.11; T11A7_11
Alternate names: zinc-metallopeptidase PXM16
EC Number: 3.4.24.-
GO function: metal ion binding (IEA); metalloendopeptidase activity (IEA)
GO component: peroxisome (IEA)
Domains: Metalloenzyme, LuxS/M16 peptidase-like; Peptidase M16, C-terminal domain; Peptidase M16 domain; Peptidase M16, N-terminal; Peptidase M16, zinc-binding site